YNCN0009W (SGD:S000006685)
GO-CAM causal activity model. Organism: Saccharomyces cerevisiae S288C.

Annotated activities:
- YNCN0009W acts in translational elongation [PMID 9023104]
- YNCN0009W has triplet codon-amino acid adaptor activity [PMID 9023104]
Other statements:
- YNCN0009W (located in cytosol) [PMID 9023104]